Candidate Homo sapiens genes, from OCR of the figure and alias matching: CDA, TNFSF18, TNFRSF17, CD28, TNFRSF9, TNFSF15, CD27, KLRC1, ULBP1, TNFSF14, HLA-F, TGFB1, TNFSF13, HLA-A, TNFRSF14, IL2RA, TMIGD2, CXCL12, LTA, TNFRSF18, KLRK1, ACAA1, CD40, CXCR4, IDO1, TNFRSF4, BTLA, TNFRSF25, LGALS9, HSD17B4, KDR, HLA-E, IL10, PXMP4, TAP2, HLA-B, HAVCR2, CD274, KIR2DL1, ADO, CD160, TIGIT, CD2, CD4, HHLA2, PVR, TAPBP, MICB, PDCD1, CD70, HLA-DMB, CTLA4, CD180, B2M

Caption: Significant correlations between HSD17B4, ACAA1, and PXMP4 expressions and immunomodulator gene expressions. (A) There were 114 significant positive or negative correlations between HSD17B4, ACAA1, and PXMP4 expressions and immunomodulator gene expressions in LUSC. (B) There were 145 significant positive or negative correlations between HSD17B4, ACAA1, and PXMP4 expressions and immunomodulator gene expressions in LUAD. The nodes and the edges represented the genes and the correlations, respectively. Purity-corrected Spearman correlation was used and p < 0.01 was considered significant.
Paper: HSD17B4, ACAA1, and PXMP4 in Peroxisome Pathway Are Down-Regulated and Have Clinical Significance in Non-small Cell Lung Cancer. Xiuzhi Zhang, et al. Front Genet. 2020;11:273. PMC7103649, F9
Pathway figure: Significant correlations between HSD17B4, ACAA1, and PXMP4 expressions and immunomodulator gene expressions
